Curated chemical-gene interactions, Comparative Toxicogenomics Database
Organism: organism not stated

The compound results in decreased activity of protein:
- GSK3B (PMID 16055726)

Compound: bisindolylmaleimide IX (MeSH C467001)
